Pathway figure: Bio‐Cy’s photoimmunotherapy mechanisms via self‐amplified pyroptosis and cGAS‐STING pathways
Paper: PMC12501661
Automatic matches of the figure's words to Homo sapiens gene names (unchecked): HMGB1, GSDME, CGAS, IRF3, TBK1
